# Enzymes (part 4 of 31)
KEGG BRITE hierarchy ko01000

[1. Oxidoreductases]
    1.3.8.4 isovaleryl-CoA dehydrogenase
      K00253 IVD, ivd; isovaleryl-CoA dehydrogenase [EC:1.3.8.4]
    1.3.8.5 short-chain 2-methylacyl-CoA dehydrogenase
      K09478 ACADSB; short-chain 2-methylacyl-CoA dehydrogenase [EC:1.3.8.5]
      K11410 acdH; short-chain 2-methylacyl-CoA dehydrogenase [EC:1.3.8.5]
    1.3.8.6 glutaryl-CoA dehydrogenase (ETF)
      K00252 GCDH, gcdH; glutaryl-CoA dehydrogenase [EC:1.3.8.6]
    1.3.8.7 medium-chain acyl-CoA dehydrogenase
      K00249 ACADM, acd; acyl-CoA dehydrogenase [EC:1.3.8.7]
    1.3.8.8 long-chain acyl-CoA dehydrogenase
      K00255 ACADL; long-chain-acyl-CoA dehydrogenase [EC:1.3.8.8]
    1.3.8.9 very-long-chain acyl-CoA dehydrogenase
      K09479 ACADVL; very long chain acyl-CoA dehydrogenase [EC:1.3.8.9]
    1.3.8.10 cyclohex-1-ene-1-carbonyl-CoA dehydrogenase
      K19066 E1.3.8.10; cyclohex-1-ene-1-carbonyl-CoA dehydrogenase [EC:1.3.8.10]
    1.3.8.11 cyclohexane-1-carbonyl-CoA dehydrogenase (electron-transfer flavoprotein)
      K19067 E1.3.8.11; cyclohexane-1-carbonyl-CoA dehydrogenase [EC:1.3.8.11]
    1.3.8.12 (2S)-methylsuccinyl-CoA dehydrogenase
      K14448 mcd; (2S)-methylsuccinyl-CoA dehydrogenase [EC:1.3.8.12]
    1.3.8.13 crotonobetainyl-CoA reductase
      K08297 caiA; crotonobetainyl-CoA dehydrogenase [EC:1.3.8.13]
    1.3.8.14 L-prolyl-[peptidyl-carrier protein] dehydrogenase
      K12721 cloN3, couN3; L-prolyl-[peptidyl-carrier protein] dehydrogenase [EC:1.3.8.14]
      K21782 pigA, redW, pltE; L-prolyl-PCP dehydrogenase [EC:1.3.8.14]
    1.3.8.15 3-(aryl)acrylate reductase
      K24016 acdA; 3-(aryl)acrylate reductase [EC:1.3.8.15]
    1.3.8.16 2-amino-4-deoxychorismate dehydrogenase
      K20156 sgcG; 2-amino-4-deoxychorismate dehydrogenase [EC:1.3.8.16]
    1.3.8.17 dehydro coenzyme F420 reductase
      K24998 fbiB; dehydro coenzyme F420 reductase / coenzyme F420-0:L-glutamate ligase / coenzyme F420-1:gamma-L-glutamate ligase [EC:1.3.8.17 6.3.2.31 6.3.2.34]
  1.3.98 With other, known, physiological acceptors
    1.3.98.1 dihydroorotate dehydrogenase (fumarate)
      K00226 pyrD; dihydroorotate dehydrogenase (fumarate) [EC:1.3.98.1]
    1.3.98.3 coproporphyrinogen dehydrogenase
      K02495 hemN, hemZ; oxygen-independent coproporphyrinogen III oxidase [EC:1.3.98.3]
    1.3.98.4 5a,11a-dehydrotetracycline reductase
      K21301 oxyR, ctcR; 5a,11a-dehydrotetracycline reductase [EC:1.3.98.4]
    1.3.98.5 hydrogen peroxide-dependent heme synthase
      K00435 hemQ; hydrogen peroxide-dependent heme synthase [EC:1.3.98.5]
      K25033 chdC, hemQ; hydrogen peroxide-dependent heme synthase [EC:1.3.98.5]
    1.3.98.6 AdoMet-dependent heme synthase
      K22227 ahbD; AdoMet-dependent heme synthase [EC:1.3.98.6]
    1.3.98.7 [mycofactocin precursor peptide]-tyrosine decarboxylase
      K24696 mftC; [mycofactocin precursor peptide]-tyrosine decarboxylase / 3-amino-5-[(4-hydroxyphenyl)methyl]-4,4-dimethylpyrrolidin-2-one synthase [EC:1.3.98.7 4.1.99.26]
  1.3.99 With unknown physiological acceptors
    1.3.99.4 3-oxosteroid 1-dehydrogenase
      K05898 kstD; 3-oxosteroid 1-dehydrogenase [EC:1.3.99.4]
    1.3.99.5 3-oxo-5alpha-steroid 4-dehydrogenase (acceptor)
      K16051 tesI; 3-oxo-5alpha-steroid 4-dehydrogenase [EC:1.3.99.5]
    1.3.99.6 3-oxo-5beta-steroid 4-dehydrogenase
    1.3.99.8 2-furoyl-CoA dehydrogenase
      K16877 hmfA; 2-furoyl-CoA dehydrogenase large subunit [EC:1.3.99.8]
      K16878 hmfB; 2-furoyl-CoA dehydrogenase FAD binding subunit [EC:1.3.99.8]
      K16879 hmfC; 2-furoyl-CoA dehydrogenase 2Fe-2S iron sulfur subunit [EC:1.3.99.8]
    1.3.99.14 cyclohexanone dehydrogenase
    1.3.99.16 isoquinoline 1-oxidoreductase
      K07302 iorA; isoquinoline 1-oxidoreductase subunit alpha [EC:1.3.99.16]
      K07303 iorB; isoquinoline 1-oxidoreductase subunit beta [EC:1.3.99.16]
    1.3.99.17 quinoline 2-oxidoreductase
    1.3.99.18 quinaldate 4-oxidoreductase
    1.3.99.19 quinoline-4-carboxylate 2-oxidoreductase
    1.3.99.23 all-trans-retinol 13,14-reductase
      K09516 RETSAT; all-trans-retinol 13,14-reductase [EC:1.3.99.23]
    1.3.99.25 carvone reductase
    1.3.99.26 all-trans-zeta-carotene desaturase
      K10027 crtI; phytoene desaturase [EC:1.3.99.26 1.3.99.28 1.3.99.29 1.3.99.31]
    1.3.99.27 1-hydroxycarotenoid 3,4-desaturase
      K09845 crtD; 1-hydroxycarotenoid 3,4-desaturase [EC:1.3.99.27]
    1.3.99.28 phytoene desaturase (neurosporene-forming)
      K10027 crtI; phytoene desaturase [EC:1.3.99.26 1.3.99.28 1.3.99.29 1.3.99.31]
    1.3.99.29 phytoene desaturase (zeta-carotene-forming)
      K10027 crtI; phytoene desaturase [EC:1.3.99.26 1.3.99.28 1.3.99.29 1.3.99.31]
    1.3.99.30 phytoene desaturase (3,4-didehydrolycopene-forming)
      K15745 AL1; phytoene desaturase (3,4-didehydrolycopene-forming) [EC:1.3.99.30]
    1.3.99.31 phytoene desaturase (lycopene-forming)
      K10027 crtI; phytoene desaturase [EC:1.3.99.26 1.3.99.28 1.3.99.29 1.3.99.31]
    1.3.99.32 glutaryl-CoA dehydrogenase (acceptor)
      K16173 acd; glutaryl-CoA dehydrogenase (non-decarboxylating) [EC:1.3.99.32]
    1.3.99.33 urocanate reductase
      K17363 urdA; urocanate reductase [EC:1.3.99.33]
    1.3.99.36 cypemycin cysteine dehydrogenase (decarboxylating)
      K21818 cypD; cypemycin cysteine dehydrogenase (decarboxylating) [EC:1.3.99.36]
    1.3.99.37 1-hydroxy-2-isopentenylcarotenoid 3,4-desaturase
      K20611 crtD; 1-hydroxy-2-isopentenylcarotenoid 3,4-desaturase [EC:1.3.99.37]
    1.3.99.38 menaquinone-9 beta-reductase
      K21401 menJ; menaquinone-9 beta-reductase [EC:1.3.99.38]
    1.3.99.39 carotenoid phi-ring synthase
      K09879 crtU, cruE; carotenoid phi-ring synthase / carotenoid chi-ring synthase [EC:1.3.99.39 1.3.99.40]
    1.3.99.40 carotenoid chi-ring synthase
      K09879 crtU, cruE; carotenoid phi-ring synthase / carotenoid chi-ring synthase [EC:1.3.99.39 1.3.99.40]
      K25074 crtU; carotenoid chi-ring synthase [EC:1.3.99.40]
    1.3.99.41 3-(methylsulfanyl)propanoyl-CoA 2-dehydrogenase
      K20035 dmdC; 3-(methylsulfanyl)propanoyl-CoA dehydrogenase [EC:1.3.99.41]
1.4 Acting on the CH-NH2 group of donors
  1.4.1 With NAD+ or NADP+ as acceptor
    1.4.1.1 alanine dehydrogenase
      K00259 ald; alanine dehydrogenase [EC:1.4.1.1]
      K19244 ala; alanine dehydrogenase [EC:1.4.1.1]
    1.4.1.2 glutamate dehydrogenase (NAD+)
      K00260 gudB, rocG; glutamate dehydrogenase [EC:1.4.1.2]
      K15371 GDH2; glutamate dehydrogenase [EC:1.4.1.2]
    1.4.1.3 glutamate dehydrogenase [NAD(P)+]
      K00261 GLUD1_2, gdhA; glutamate dehydrogenase (NAD(P)+) [EC:1.4.1.3]
    1.4.1.4 glutamate dehydrogenase (NADP+)
      K00262 E1.4.1.4, gdhA; glutamate dehydrogenase (NADP+) [EC:1.4.1.4]
    1.4.1.5 L-amino-acid dehydrogenase
    1.4.1.7 serine 2-dehydrogenase
    1.4.1.8 valine dehydrogenase (NADP+)
    1.4.1.9 leucine dehydrogenase
      K00263 E1.4.1.9; leucine dehydrogenase [EC:1.4.1.9]
    1.4.1.10 glycine dehydrogenase
    1.4.1.11 L-erythro-3,5-diaminohexanoate dehydrogenase
      K18012 kdd; L-erythro-3,5-diaminohexanoate dehydrogenase [EC:1.4.1.11]
    1.4.1.12 2,4-diaminopentanoate dehydrogenase
      K21672 ord; 2,4-diaminopentanoate dehydrogenase [EC:1.4.1.12 1.4.1.26]
    1.4.1.13 glutamate synthase (NADPH)
      K00265 gltB; glutamate synthase (NADPH) large chain [EC:1.4.1.13]
      K00266 gltD; glutamate synthase (NADPH) small chain [EC:1.4.1.13]
    1.4.1.14 glutamate synthase (NADH)
      K00264 GLT1; glutamate synthase (NADH) [EC:1.4.1.14]
    1.4.1.15 lysine dehydrogenase
    1.4.1.16 diaminopimelate dehydrogenase
      K03340 dapdh; diaminopimelate dehydrogenase [EC:1.4.1.16]
    1.4.1.17 N-methylalanine dehydrogenase
    1.4.1.18 lysine 6-dehydrogenase
      K19064 lysDH; lysine 6-dehydrogenase [EC:1.4.1.18]
    1.4.1.19 tryptophan dehydrogenase
      K28781 E1.4.1.19; tryptophan dehydrogenase [EC:1.4.1.19]
    1.4.1.20 phenylalanine dehydrogenase
      K00270 pdh; phenylalanine dehydrogenase [EC:1.4.1.20]
    1.4.1.21 aspartate dehydrogenase
      K06989 nadX, ASPDH; aspartate dehydrogenase [EC:1.4.1.21]
    1.4.1.23 valine dehydrogenase (NAD+)
      K00271 vdh; valine dehydrogenase (NAD+) [EC:1.4.1.23]
    1.4.1.24 3-dehydroquinate synthase II
      K11646 K11646; 3-dehydroquinate synthase II [EC:1.4.1.24]
    1.4.1.25 L-arginine dehydrogenase
      K19744 dauB; L-arginine dehydrogenase [EC:1.4.1.25]
    1.4.1.26 2,4-diaminopentanoate dehydrogenase (NAD+)
      K21672 ord; 2,4-diaminopentanoate dehydrogenase [EC:1.4.1.12 1.4.1.26]
    1.4.1.27 glycine cleavage system
    1.4.1.28 secondary-alkyl amine dehydrogenase [NAD(P)+]
      K25950 amdH; secondary-alkyl amine dehydrogenase [NAD(P)+] [EC:1.4.1.28]
    1.4.1.29 iminosuccinate reductase
      K28178 bhcD; iminosuccinate reductase [EC:1.4.1.29]
  1.4.2 With a cytochrome as acceptor
    1.4.2.1 glycine dehydrogenase (cytochrome)
    1.4.2.2 nicotine dehydrogenase
      K20169 nox, nicA2; nicotine dehydrogenase [EC:1.4.2.2]
    1.4.2.3 pseudooxynicotine dehydrogenase
      K20158 pao; pseudooxynicotine dehydrogenase [EC:1.4.2.3]
  1.4.3 With oxygen as acceptor
    1.4.3.1 D-aspartate oxidase
      K00272 DDO; D-aspartate oxidase [EC:1.4.3.1]
    1.4.3.2 L-amino-acid oxidase
      K03334 IL4I1; L-amino-acid oxidase [EC:1.4.3.2]
    1.4.3.3 D-amino-acid oxidase
      K00273 DAO, aao; D-amino-acid oxidase [EC:1.4.3.3]
    1.4.3.4 monoamine oxidase
      K00274 MAO, aofH; monoamine oxidase [EC:1.4.3.4]
    1.4.3.5 pyridoxal 5'-phosphate synthase
      K00275 pdxH, PNPO; pyridoxamine 5'-phosphate oxidase [EC:1.4.3.5]
      K23998 PPOX; pyridoxal 5'-phosphate synthase / NAD(P)H-hydrate epimerase [EC:1.4.3.5 5.1.99.6]
    1.4.3.7 D-glutamate oxidase
    1.4.3.8 ethanolamine oxidase
    1.4.3.10 putrescine oxidase
      K03343 puo; putrescine oxidase [EC:1.4.3.10]
    1.4.3.11 L-glutamate oxidase
      K29126 lgoX; L-glutamate oxidase [EC:1.4.3.11]
    1.4.3.12 cyclohexylamine oxidase
    1.4.3.13 protein-lysine 6-oxidase
      K00277 LOX; protein-lysine 6-oxidase [EC:1.4.3.13]
    1.4.3.14 L-lysine oxidase
    1.4.3.15 D-glutamate(D-aspartate) oxidase
    1.4.3.16 L-aspartate oxidase
      K00278 nadB; L-aspartate oxidase [EC:1.4.3.16]
    1.4.3.19 glycine oxidase
      K03153 thiO; glycine oxidase [EC:1.4.3.19]
    1.4.3.20 L-lysine 6-oxidase
      K17831 lodA; L-lysine 6-oxidase [EC:1.4.3.20]
    1.4.3.21 primary-amine oxidase
      K00276 AOC3, AOC2, tynA; primary-amine oxidase [EC:1.4.3.21]
    1.4.3.22 diamine oxidase
      K11182 AOC1, ABP1; diamine oxidase [EC:1.4.3.22]
    1.4.3.23 7-chloro-L-tryptophan oxidase
      K19884 rebO; 7-chloro-L-tryptophan oxidase [EC:1.4.3.23]
    1.4.3.25 L-arginine oxidase
      K21639 E1.4.3.25; L-arginine oxidase [EC:1.4.3.25]
    1.4.3.26 pre-mycofactocin synthase
      K24693 mftD; pre-mycofactocin synthase [EC:1.4.3.26]
    1.4.3.27 homospermidine oxidase
      K26346 HSO; homospermidine oxidase [EC:1.4.3.27]
  1.4.4 With a disulfide as acceptor
    1.4.4.2 glycine dehydrogenase (aminomethyl-transferring)
      K00281 GLDC, gcvP; glycine cleavage system P protein (glycine dehydrogenase) [EC:1.4.4.2]
      K00282 gcvPA; glycine cleavage system P protein (glycine dehydrogenase) subunit 1 [EC:1.4.4.2]
      K00283 gcvPB; glycine cleavage system P protein (glycine dehydrogenase) subunit 2 [EC:1.4.4.2]
  1.4.5 With a quinone or other compound as acceptor
    1.4.5.1 D-amino acid dehydrogenase (quinone)
      K00285 dadA; D-amino-acid dehydrogenase [EC:1.4.5.1]
  1.4.7 With an iron-sulfur protein as acceptor
    1.4.7.1 glutamate synthase (ferredoxin)
      K00284 GLU, gltS; glutamate synthase (ferredoxin) [EC:1.4.7.1]
  1.4.9 With a copper protein as acceptor
    1.4.9.1 methylamine dehydrogenase (amicyanin)
      K08685 qhpA; quinohemoprotein amine dehydrogenase [EC:1.4.9.1]
      K15228 mauA; methylamine dehydrogenase light chain [EC:1.4.9.1]
      K15229 mauB; methylamine dehydrogenase heavy chain [EC:1.4.9.1]
    1.4.9.2 aralkylamine dehydrogenase (azurin)
      K13371 aauA; aralkylamine dehydrogenase light chain [EC:1.4.9.2]
      K13372 aauB; aralkylamine dehydrogenase heavy chain [EC:1.4.9.2]
  1.4.99 With unknown physiological acceptors
    1.4.99.2 taurine dehydrogenase
    1.4.99.5 glycine dehydrogenase (cyanide-forming)
      K10814 hcnA; hydrogen cyanide synthase HcnA [EC:1.4.99.5]
      K10815 hcnB; hydrogen cyanide synthase HcnB [EC:1.4.99.5]
      K10816 hcnC; hydrogen cyanide synthase HcnC [EC:1.4.99.5]
    1.4.99.6 D-arginine dehydrogenase
      K19746 dauA; D-arginine dehydrogenase [EC:1.4.99.6]
1.5 Acting on the CH-NH group of donors
  1.5.1 With NAD+ or NADP+ as acceptor
    1.5.1.1 1-piperideine-2-carboxylate/1-pyrroline-2-carboxylate reductase [NAD(P)H]
      K19743 lhpI; 1-piperideine-2-carboxylate/1-pyrroline-2-carboxylate reductase [NAD(P)H] [EC:1.5.1.1]
    1.5.1.2 pyrroline-5-carboxylate reductase
      K00286 proC; pyrroline-5-carboxylate reductase [EC:1.5.1.2]
    1.5.1.3 dihydrofolate reductase
      K00287 DHFR, folA; dihydrofolate reductase [EC:1.5.1.3]
      K13938 folM; dihydromonapterin reductase / dihydrofolate reductase [EC:1.5.1.50 1.5.1.3]
      K13998 DHFR-TS; dihydrofolate reductase / thymidylate synthase [EC:1.5.1.3 2.1.1.45]
      K18589 dfrA1, dhfr; dihydrofolate reductase (trimethoprim resistance protein) [EC:1.5.1.3]
      K18590 dfrA12, dhfr; dihydrofolate reductase (trimethoprim resistance protein) [EC:1.5.1.3]
      K18591 dfrD, dhfr; dihydrofolate reductase (trimethoprim resistance protein) [EC:1.5.1.3]
      K19643 dfrA10, dfr10; dihydrofolate reductase (trimethoprim resistance protein) [EC:1.5.1.3]
      K19644 dfrA19, dfrA18; dihydrofolate reductase (trimethoprim resistance protein) [EC:1.5.1.3]
      K19645 dfrB, dfr2; dihydrofolate reductase (trimethoprim resistance protein) [EC:1.5.1.3]
    1.5.1.5 methylenetetrahydrofolate dehydrogenase (NADP+)
      K00288 MTHFD; methylenetetrahydrofolate dehydrogenase (NADP+) / methenyltetrahydrofolate cyclohydrolase / formyltetrahydrofolate synthetase [EC:1.5.1.5 3.5.4.9 6.3.4.3]
      K00300 mtdA; methylenetetrahydrofolate/methylenetetrahydromethanopterin dehydrogenase (NADP+) [EC:1.5.1.5 1.5.1.-]
      K01491 folD; methylenetetrahydrofolate dehydrogenase (NADP+) / methenyltetrahydrofolate cyclohydrolase [EC:1.5.1.5 3.5.4.9]
    1.5.1.6 formyltetrahydrofolate dehydrogenase
      K00289 ALDH1L; formyltetrahydrofolate dehydrogenase [EC:1.5.1.6]
    1.5.1.7 saccharopine dehydrogenase (NAD+, L-lysine-forming)
      K00290 LYS1; saccharopine dehydrogenase (NAD+, L-lysine forming) [EC:1.5.1.7]
    1.5.1.8 saccharopine dehydrogenase (NADP+, L-lysine-forming)
      K14157 AASS; alpha-aminoadipic semialdehyde synthase [EC:1.5.1.8 1.5.1.9]
    1.5.1.9 saccharopine dehydrogenase (NAD+, L-glutamate-forming)
      K14157 AASS; alpha-aminoadipic semialdehyde synthase [EC:1.5.1.8 1.5.1.9]
    1.5.1.10 saccharopine dehydrogenase (NADP+, L-glutamate-forming)
      K00293 LYS9; saccharopine dehydrogenase (NADP+, L-glutamate forming) [EC:1.5.1.10]
      K24034 SPE3-LYS9; spermidine synthase / saccharopine dehydrogenase (NADP+, L-glutamate-forming) [EC:2.5.1.16 1.5.1.10]
    1.5.1.11 D-octopine dehydrogenase
      K23233 ODH1; D-octopine dehydrogenase [EC:1.5.1.11]
    1.5.1.15 methylenetetrahydrofolate dehydrogenase (NAD+)
      K00295 MTD1; methylenetetrahydrofolate dehydrogenase (NAD+) [EC:1.5.1.15]
      K13403 MTHFD2; methylenetetrahydrofolate dehydrogenase(NAD+) / 5,10-methenyltetrahydrofolate cyclohydrolase [EC:1.5.1.15 3.5.4.9]
    1.5.1.16 D-lysopine dehydrogenase
    1.5.1.17 alanopine dehydrogenase
    1.5.1.18 ephedrine dehydrogenase
    1.5.1.19 D-nopaline dehydrogenase
      K00296 nos; D-nopaline dehydrogenase [EC:1.5.1.19]
    1.5.1.20 methylenetetrahydrofolate reductase [NAD(P)H]
      K25009 E1.5.1.20; methylenetetrahydrofolate reductase [NAD(P)H] [EC:1.5.1.20]
    1.5.1.21 1-piperideine-2-carboxylate/1-pyrroline-2-carboxylate reductase (NADPH)
      K13609 dpkA, lhpD; delta1-piperideine-2-carboxylate reductase [EC:1.5.1.21]
    1.5.1.22 strombine dehydrogenase
    1.5.1.23 tauropine dehydrogenase
      K23235 TADH; tauropine dehydrogenase [EC:1.5.1.23]
    1.5.1.24 N5-(carboxyethyl)ornithine synthase
      K00298 ceo; N5-(carboxyethyl)ornithine synthase [EC:1.5.1.24]
    1.5.1.25 thiomorpholine-carboxylate dehydrogenase
      K18258 CRYM; thiomorpholine-carboxylate dehydrogenase [EC:1.5.1.25]
    1.5.1.26 beta-alanopine dehydrogenase
    1.5.1.27 1,2-dehydroreticulinium reductase (NADPH)
      K22093 REPI; 1,2-dehydroreticuline synthase/reductase [EC:1.14.19.54 1.5.1.27]
    1.5.1.28 opine dehydrogenase
      K04940 odh; opine dehydrogenase [EC:1.5.1.28]
    1.5.1.30 flavin reductase (NADPH)
      K05901 BLVRB; biliverdin reductase / flavin reductase [EC:1.3.1.24 1.5.1.30]
    1.5.1.31 berberine reductase
    1.5.1.32 vomilenine reductase
      K27777 VR; vomilenine reductase [EC:1.5.1.32]
    1.5.1.33 pteridine reductase
      K03793 PTR1; pteridine reductase [EC:1.5.1.33]
    1.5.1.34 6,7-dihydropteridine reductase
      K00357 QDPR; dihydropteridine reductase [EC:1.5.1.34]
      K10679 nfnB, nfsB; nitroreductase / dihydropteridine reductase [EC:1.-.-.- 1.5.1.34]
    1.5.1.36 flavin reductase (NADH)
      K00484 hpaC; flavin reductase (NADH) [EC:1.5.1.36]
      K21297 ctcQ; flavin reductase (NADH) [EC:1.5.1.36]
      K22393 nfr1; flavin reductase (NADH) subunit 1 [EC:1.5.1.36]
      K22394 nfr2; flavin reductase (NADH) subunit 2 [EC:1.5.1.36]
      K23462 tgnA; flavin-dependent trigonelline monooxygenase, reductase component [EC:1.5.1.36]
      K23470 C1-hpah; 4-hydroxyphenylacetate 3-hydroxylase, reductase component [EC:1.5.1.36]
      K29136 nphA2; 4-nitrophenol 2-monooxygenase, reductase component [EC:1.5.1.36]
    1.5.1.37 FAD reductase (NADH)
      K15245 tftC, tcpX; flavin reductase [EC:1.5.1.37]
      K29134 graD; resorcinol 4-hydroxylase (FADH2) reductase component [EC:1.5.1.37]
    1.5.1.38 FMN reductase (NADPH)
      K00299 ssuE, msuE; FMN reductase [EC:1.5.1.38]
      K19285 nfrA1; FMN reductase (NADPH) [EC:1.5.1.38]
    1.5.1.39 FMN reductase [NAD(P)H]
      K19286 nfrA2; FMN reductase [NAD(P)H] [EC:1.5.1.39]
    1.5.1.40 8-hydroxy-5-deazaflavin:NADPH oxidoreductase
      K06988 fno; 8-hydroxy-5-deazaflavin:NADPH oxidoreductase [EC:1.5.1.40]
    1.5.1.41 riboflavin reductase [NAD(P)H]
      K05368 fre, ubiB; NAD(P)H-flavin reductase [EC:1.5.1.41]
    1.5.1.42 FMN reductase (NADH)
      K20146 ntaB, nmoB; nitrilotriacetate monooxygenase reductase component [EC:1.5.1.42]
      K28637 smoA; sulfoquinovose monooxygenase component [EC:1.5.1.42]
      K29157 fred; FMN reductase (NADH) [EC:1.5.1.42]
    1.5.1.43 carboxynorspermidine synthase
      K13746 cansdh; carboxynorspermidine synthase [EC:1.5.1.43]
    1.5.1.44 festuclavine dehydrogenase
      K19183 FGAFS; festuclavine dehydrogenase [EC:1.5.1.44]
    1.5.1.45 FAD reductase [NAD(P)H]
      K16902 E1.5.1.45; FAD reductase [NAD(P)H] [EC:1.5.1.45]
    1.5.1.46 agroclavine dehydrogenase
      K21819 EASG; agroclavine dehydrogenase [EC:1.5.1.46]
    1.5.1.47 dihydromethanopterin reductase [NAD(P)+]
      K17364 dmrA; dihydromethanopterin reductase [EC:1.5.1.47]
    1.5.1.48 2-methyl-1-pyrroline reductase
      K19809 RIR; 2-methyl-1-pyrroline reductase [EC:1.5.1.48]
    1.5.1.49 1-pyrroline-2-carboxylate reductase [NAD(P)H]
      K19742 lhpI; 1-pyrroline-2-carboxylate reductase [NAD(P)H] [EC:1.5.1.49]
    1.5.1.50 dihydromonapterin reductase
      K13938 folM; dihydromonapterin reductase / dihydrofolate reductase [EC:1.5.1.50 1.5.1.3]
    1.5.1.51 N-[(2S)-2-amino-2-carboxyethyl]-L-glutamate dehydrogenase
      K21721 sbnB; N-[(2S)-2-amino-2-carboxyethyl]-L-glutamate dehydrogenase [EC:1.5.1.51]
    1.5.1.52 staphylopine dehydrogenase
      K23122 cntM; staphylopine/pseudopaline/yersinopine dehydrogenase [EC:1.5.1.52 1.5.1.58 1.5.1.-]
    1.5.1.53 methylenetetrahydrofolate reductase (NADPH)
      K25004 MTHFR; methylenetetrahydrofolate reductase (NADPH) [EC:1.5.1.53]
    1.5.1.54 methylenetetrahydrofolate reductase (NADH)
      K00297 metF, MTHFR; methylenetetrahydrofolate reductase (NADH) [EC:1.5.1.54]
      K24042 yitJ; methionine synthase / methylenetetrahydrofolate reductase (NADH) [EC:2.1.1.13 1.5.1.54]
    1.5.1.55 carboxyaminopropylagmatine dehydrogenase
      K27502 capadh; carboxyaminopropylagmatine dehydrogenase [EC:1.5.1.55]
    1.5.1.56 3,17-didehydrostemmadenine reductase
      K27789 REDOX1; 3,17-didehydrostemmadenine reductase [EC:1.5.1.56]
    1.5.1.57 18-hydroxynorfluorocurarine reductase
      K27783 WS; 18-hydroxynorfluorocurarine reductase [EC:1.5.1.57]
    1.5.1.58 pseudopaline dehydrogenase
      K23122 cntM; staphylopine/pseudopaline/yersinopine dehydrogenase [EC:1.5.1.52 1.5.1.58 1.5.1.-]
  1.5.3 With oxygen as acceptor
    1.5.3.1 sarcosine oxidase (formaldehyde-forming)
      K00301 E1.5.3.1; sarcosine oxidase [EC:1.5.3.1]
      K00302 soxA; sarcosine oxidase, subunit alpha [EC:1.5.3.24 1.5.3.1]
      K00303 soxB; sarcosine oxidase, subunit beta [EC:1.5.3.24 1.5.3.1]
      K00304 soxD; sarcosine oxidase, subunit delta [EC:1.5.3.24 1.5.3.1]
      K00305 soxG; sarcosine oxidase, subunit gamma [EC:1.5.3.24 1.5.3.1]
      K00306 PIPOX; sarcosine oxidase / L-pipecolate oxidase [EC:1.5.3.1 1.5.3.7]
    1.5.3.2 N-methyl-L-amino-acid oxidase
    1.5.3.4 N6-methyl-lysine oxidase
    1.5.3.5 (S)-6-hydroxynicotine oxidase
      K19826 nctB, 6-hlno; (S)-6-hydroxynicotine oxidase [EC:1.5.3.5]
    1.5.3.6 (R)-6-hydroxynicotine oxidase
      K19890 6-hdno; (R)-6-hydroxynicotine oxidase [EC:1.5.3.6]
    1.5.3.7 L-pipecolate oxidase
      K00306 PIPOX; sarcosine oxidase / L-pipecolate oxidase [EC:1.5.3.1 1.5.3.7]
    1.5.3.10 dimethylglycine oxidase
      K00309 dmg; dimethylglycine oxidase [EC:1.5.3.10]
    1.5.3.12 dihydrobenzophenanthridine oxidase
    1.5.3.13 N1-acetylpolyamine oxidase
      K00308 PAOX; N1-acetylpolyamine oxidase [EC:1.5.3.13]
    1.5.3.14 polyamine oxidase (propane-1,3-diamine-forming)
      K13366 MPAO, PAO1; polyamine oxidase [EC:1.5.3.14 1.5.3.16 1.5.3.-]
    1.5.3.15 N8-acetylspermidine oxidase (propane-1,3-diamine-forming)
    1.5.3.16 spermine oxidase
      K12259 SMOX, PAO5; spermine oxidase [EC:1.5.3.16 1.5.3.-]
      K13366 MPAO, PAO1; polyamine oxidase [EC:1.5.3.14 1.5.3.16 1.5.3.-]
    1.5.3.17 non-specific polyamine oxidase
      K13367 FMS1; polyamine oxidase [EC:1.5.3.17]
      K17839 PAO4, PAO3, PAO2; polyamine oxidase [EC:1.5.3.17 1.5.3.-]
    1.5.3.18 L-saccharopine oxidase
      K17833 FAP2; L-saccharopine oxidase [EC:1.5.3.18]
    1.5.3.19 4-methylaminobutanoate oxidase (formaldehyde-forming)
      K19191 mabO; 4-methylaminobutanoate oxidase (formaldehyde-forming) [EC:1.5.3.19]
    1.5.3.20 N-alkylglycine oxidase
    1.5.3.21 4-methylaminobutanoate oxidase (methylamine-forming)
      K20155 mao; 4-methylaminobutanoate oxidase (methylamine-forming) [EC:1.5.3.21]
    1.5.3.22 coenzyme F420H2 oxidase
      K19817 fprA; coenzyme F420H2 oxidase [EC:1.5.3.22]
    1.5.3.23 glyphosate oxidoreductase
    1.5.3.24 sarcosine oxidase (5,10-methylenetetrahydrofolate-forming)
      K00302 soxA; sarcosine oxidase, subunit alpha [EC:1.5.3.24 1.5.3.1]
      K00303 soxB; sarcosine oxidase, subunit beta [EC:1.5.3.24 1.5.3.1]
      K00304 soxD; sarcosine oxidase, subunit delta [EC:1.5.3.24 1.5.3.1]
      K00305 soxG; sarcosine oxidase, subunit gamma [EC:1.5.3.24 1.5.3.1]
    1.5.3.25 fructosyl amine oxidase (glucosone-forming)
      K25951 K25951; fructosyl amine oxidase (glucosone-forming) [EC:1.5.3.25]
      K25952 socD; fructosyl amine oxidase (glucosone-forming) [EC:1.5.3.25]
    1.5.3.26 fructosyl amine oxidase (fructosamine-forming)
    1.5.3.27 2-(methylaminoethyl)phosphonate oxidase
      K27877 pbfD; 2-(methylaminoethyl)phosphonate oxidase [EC:1.5.3.27]
  1.5.4 With a disulfide as acceptor
    1.5.4.1 pyrimidodiazepine synthase
      K00310 SE; pyrimidodiazepine synthase [EC:1.5.4.1]
  1.5.5 With a quinone or similar compound as acceptor
    1.5.5.1 electron-transferring-flavoprotein dehydrogenase
      K00311 ETFDH; electron-transferring-flavoprotein dehydrogenase [EC:1.5.5.1]
    1.5.5.2 proline dehydrogenase
      K00318 PRODH, fadM, putB; proline dehydrogenase [EC:1.5.5.2]
      K13821 putA; RHH-type transcriptional regulator, proline utilization regulon repressor / proline dehydrogenase / delta 1-pyrroline-5-carboxylate dehydrogenase [EC:1.5.5.2 1.2.1.88]
    1.5.5.3 hydroxyproline dehydrogenase
      K11394 PRODH2; hydroxyproline dehydrogenase [EC:1.5.5.3]
  1.5.7 With an iron-sulfur protein as acceptor
    1.5.7.1 methylenetetrahydrofolate reductase (ferredoxin)
    1.5.7.2 coenzyme F420 oxidoreductase (ferredoxin)
      K22162 fpoF; F420H2 dehydrogenase subunit F [EC:1.5.7.2 1.5.98.3]
    1.5.7.3 N,N-dimethylglycine/sarcosine dehydrogenase (ferredoxin)
      K21833 dgcA, ddhC; N,N-dimethylglycine/sarcosine dehydrogenase [EC:1.5.7.3]
  1.5.8 With a flavin or flavoprotein as acceptor
    1.5.8.1 dimethylamine dehydrogenase
      K00317 dmd-tmd; dimethylamine/trimethylamine dehydrogenase [EC:1.5.8.1 1.5.8.2]
    1.5.8.2 trimethylamine dehydrogenase
      K00317 dmd-tmd; dimethylamine/trimethylamine dehydrogenase [EC:1.5.8.1 1.5.8.2]
    1.5.8.3 sarcosine dehydrogenase
      K00314 SARDH; sarcosine dehydrogenase [EC:1.5.8.3]
    1.5.8.4 dimethylglycine dehydrogenase
      K00315 DMGDH; dimethylglycine dehydrogenase [EC:1.5.8.4]
  1.5.98 With other, known, physiological acceptors
    1.5.98.1 methylenetetrahydromethanopterin dehydrogenase
      K00319 mtd; methylenetetrahydromethanopterin dehydrogenase [EC:1.5.98.1]
    1.5.98.2 5,10-methylenetetrahydromethanopterin reductase
      K00320 mer; 5,10-methylenetetrahydromethanopterin reductase [EC:1.5.98.2]
    1.5.98.3 coenzyme F420:methanophenazine dehydrogenase
      K22158 fpoA; F420H2 dehydrogenase subunit A [EC:1.5.98.3]
      K22159 fpoB; F420H2 dehydrogenase subunit B [EC:1.5.98.3]
      K22160 fpoC; F420H2 dehydrogenase subunit C [EC:1.5.98.3]
      K22161 fpoD; F420H2 dehydrogenase subunit D [EC:1.5.98.3]
      K22162 fpoF; F420H2 dehydrogenase subunit F [EC:1.5.7.2 1.5.98.3]
      K22163 fpoH; F420H2 dehydrogenase subunit H [EC:1.5.98.3]
      K22164 fpoI; F420H2 dehydrogenase subunit I [EC:1.5.98.3]
      K22165 fpoJ; F420H2 dehydrogenase subunit J [EC:1.5.98.3]
      K22166 fpoK; F420H2 dehydrogenase subunit K [EC:1.5.98.3]
      K22167 fpoL; F420H2 dehydrogenase subunit L [EC:1.5.98.3]
      K22168 fpoM; F420H2 dehydrogenase subunit M [EC:1.5.98.3]
      K22169 fpoN; F420H2 dehydrogenase subunit N [EC:1.5.98.3]
      K22170 fpoO; F420H2 dehydrogenase subunit O [EC:1.5.98.3]
  1.5.99 With unknown physiological acceptors
    1.5.99.3 L-pipecolate dehydrogenase
    1.5.99.4 nicotine 6-hydroxylase
      K19818 ndhA; nicotine dehydrogenase subunit A [EC:1.5.99.4]
      K19819 ndhB; nicotine dehydrogenase subunit B [EC:1.5.99.4]
      K19820 ndhC; nicotine dehydrogenase subunit C [EC:1.5.99.4]
    1.5.99.5 methylglutamate dehydrogenase
      K22084 mgdA; methylglutamate dehydrogenase subunit A [EC:1.5.99.5]
      K22085 mgdB; methylglutamate dehydrogenase subunit B [EC:1.5.99.5]
      K22086 mgdC; methylglutamate dehydrogenase subunit C [EC:1.5.99.5]
      K22087 mgdD; methylglutamate dehydrogenase subunit D [EC:1.5.99.5]
    1.5.99.6 spermidine dehydrogenase
      K00316 spdH; spermidine dehydrogenase [EC:1.5.99.6]
    1.5.99.12 cytokinin dehydrogenase
      K00279 CKX; cytokinin dehydrogenase [EC:1.5.99.12]
    1.5.99.13 D-proline dehydrogenase
      K17851 dpd; D-proline dehydrogenase [EC:1.5.99.13]
    1.5.99.14 6-hydroxypseudooxynicotine dehydrogenase
      K19185 kdhA; 6-hydroxypseudooxynicotine dehydrogenase subunit alpha [EC:1.5.99.14]
      K19186 kdhB; 6-hydroxypseudooxynicotine dehydrogenase subunit beta [EC:1.5.99.14]
      K19187 kdhL; 6-hydroxypseudooxynicotine dehydrogenase subunit gamma [EC:1.5.99.14]
    1.5.99.15 dihydromethanopterin reductase (acceptor)
      K18853 dmrX; dihydromethanopterin reductase (acceptor) [EC:1.5.99.15]
    1.5.99.16 2-(methylaminoethyl)phosphonate dehydrogenase (acceptor)
      K28018 pbfC; 2-(methylaminoethyl)phosphonate dehydrogenase (acceptor) [EC:1.5.99.16]
1.6 Acting on NADH or NADPH
  1.6.1 With NAD+ or NADP+ as acceptor
    1.6.1.1 NAD(P)+ transhydrogenase (Si-specific)
      K00322 sthA, udhA; NAD(P) transhydrogenase [EC:1.6.1.1]
    1.6.1.3 NAD(P)+ transhydrogenase
    1.6.1.4 NAD(P)+ transhydrogenase (ferredoxin)
  1.6.2 With a heme protein as acceptor
    1.6.2.2 cytochrome-b5 reductase
      K00326 CYB5R; cytochrome-b5 reductase [EC:1.6.2.2]
    1.6.2.4 NADPH---hemoprotein reductase
      K00327 POR; NADPH-ferrihemoprotein reductase [EC:1.6.2.4]
      K14338 cypD_E, CYP102A, CYP505; cytochrome P450 / NADPH-cytochrome P450 reductase [EC:1.14.14.1 1.6.2.4]
    1.6.2.5 NADPH---cytochrome-c2 reductase
    1.6.2.6 leghemoglobin reductase
      K28782 FLBR; leghemoglobin reductase [EC:1.6.2.6]
  1.6.3 With oxygen as acceptor
    1.6.3.1 NAD(P)H oxidase (H2O2-forming)
      K13411 DUOX, THOX; dual oxidase [EC:1.6.3.1 1.11.1.-]
    1.6.3.2 NAD(P)H oxidase (H2O-forming)
    1.6.3.3 NADH oxidase (H2O2-forming)
      K17870 nox1; NADH oxidase (H2O2-forming) [EC:1.6.3.3]
    1.6.3.4 NADH oxidase (H2O-forming)
      K17869 nox2; NADH oxidase (H2O-forming) [EC:1.6.3.4]
      K22405 fprA1_2; NADH oxidase (H2O-forming) [EC:1.6.3.4]
    1.6.3.5 renalase
      K18208 RNLS; renalase [EC:1.6.3.5]
  1.6.5 With a quinone or similar compound as acceptor
    1.6.5.2 NAD(P)H dehydrogenase (quinone)
      K00355 NQO1; NAD(P)H dehydrogenase (quinone) [EC:1.6.5.2]
      K03809 wrbA; NAD(P)H dehydrogenase (quinone) [EC:1.6.5.2]
      K19267 qorB; NAD(P)H dehydrogenase (quinone) [EC:1.6.5.2]
      K23842 lpdA; NAD(P)H dehydrogenase (quinone) [EC:1.6.5.2]
    1.6.5.4 monodehydroascorbate reductase (NADH)
      K08232 E1.6.5.4; monodehydroascorbate reductase (NADH) [EC:1.6.5.4]
    1.6.5.5 NADPH:quinone reductase
      K00344 qor, CRYZ; NADPH:quinone reductase [EC:1.6.5.5]
      K00359 qorA; NADPH:quinone reductase [EC:1.6.5.5]
      K10133 TP53I3, PIG3; NADPH:quinone reductase [EC:1.6.5.5]
      K23167 VAT1; synaptic vesicle membrane protein VAT-1 [EC:1.6.5.5]
    1.6.5.6 p-benzoquinone reductase (NADPH)
      K23528 pnpB; p-benzoquinone reductase (NADPH) [EC:1.6.5.6]
    1.6.5.7 2-hydroxy-1,4-benzoquinone reductase
      K23529 E1.6.5.7; 2-hydroxy-1,4-benzoquinone reductase [EC:1.6.5.7]
    1.6.5.9 NADH:quinone reductase (non-electrogenic)
      K03885 ndh; NADH:quinone reductase (non-electrogenic) [EC:1.6.5.9]
      K23948 E1.6.5.9; NADH:quinone reductase (non-electrogenic) [EC:1.6.5.9]
    1.6.5.10 NADPH dehydrogenase (quinone)
      K03923 mdaB; NADPH dehydrogenase (quinone) [EC:1.6.5.10]
    1.6.5.12 demethylphylloquinone reductase
      K17872 NDC1, ndbB; demethylphylloquinone reductase [EC:1.6.5.12]
  1.6.99 With unknown physiological acceptors
    1.6.99.1 NADPH dehydrogenase
      K00354 E1.6.99.1; NADPH2 dehydrogenase [EC:1.6.99.1]
1.7 Acting on other nitrogenous compounds as donors
  1.7.1 With NAD+ or NADP+ as acceptor
    1.7.1.1 nitrate reductase (NADH)
      K10534 NR; nitrate reductase (NAD(P)H) [EC:1.7.1.1 1.7.1.2 1.7.1.3]
    1.7.1.2 nitrate reductase [NAD(P)H]
      K10534 NR; nitrate reductase (NAD(P)H) [EC:1.7.1.1 1.7.1.2 1.7.1.3]
    1.7.1.3 nitrate reductase (NADPH)
      K10534 NR; nitrate reductase (NAD(P)H) [EC:1.7.1.1 1.7.1.2 1.7.1.3]
    1.7.1.4 nitrite reductase [NAD(P)H]
      K00361 nasB; nitrite reductase [NAD(P)H] [EC:1.7.1.4]
      K17877 NIT-6; nitrite reductase (NAD(P)H) [EC:1.7.1.4]
      K26138 nasE; nitrite reductase [NAD(P)H] small subunit [EC:1.7.1.4]
      K26139 nasD, nasB; nitrite reductase [NAD(P)H] large subunit [EC:1.7.1.4]
    1.7.1.5 hyponitrite reductase
    1.7.1.6 azobenzene reductase
      K03206 azr; azobenzene reductase [EC:1.7.1.6]
    1.7.1.7 GMP reductase
      K00364 guaC, GMPR; GMP reductase [EC:1.7.1.7]
      K26110 guaB1; GMP reductase [EC:1.7.1.7]
    1.7.1.9 nitroquinoline-N-oxide reductase
      K29127 FRM2; nitroquinoline-N-oxide reductase [EC:1.7.1.9]
    1.7.1.10 hydroxylamine reductase (NADH)
    1.7.1.11 4-(dimethylamino)phenylazoxybenzene reductase
    1.7.1.12 N-hydroxy-2-acetamidofluorene reductase
    1.7.1.13 preQ1 synthase
      K06879 queF; 7-cyano-7-deazaguanine reductase [EC:1.7.1.13]
      K09457 queF; 7-cyano-7-deazaguanine reductase [EC:1.7.1.13]
    1.7.1.14 nitric oxide reductase [NAD(P)+, nitrous oxide-forming]
      K15877 CYP55; fungal nitric oxide reductase [EC:1.7.1.14]
    1.7.1.15 nitrite reductase (NADH)
      K00362 nirB; nitrite reductase (NADH) large subunit [EC:1.7.1.15]
      K00363 nirD; nitrite reductase (NADH) small subunit [EC:1.7.1.15]
    1.7.1.16 nitrobenzene nitroreductase
      K15057 nbzA; nitrobenzene nitroreductase [EC:1.7.1.16]
    1.7.1.17 FMN-dependent NADH-azoreductase
      K01118 acpD, azoR; FMN-dependent NADH-azoreductase [EC:1.7.1.17]
  1.7.2 With a cytochrome as acceptor
    1.7.2.1 nitrite reductase (NO-forming)
      K00368 nirK; nitrite reductase (NO-forming) [EC:1.7.2.1]
      K15864 nirS; nitrite reductase (NO-forming) / hydroxylamine reductase [EC:1.7.2.1 1.7.99.1]
    1.7.2.2 nitrite reductase (cytochrome; ammonia-forming)
      K03385 nrfA; nitrite reductase (cytochrome c-552) [EC:1.7.2.2]
    1.7.2.3 trimethylamine-N-oxide reductase
      K07811 torA; trimethylamine-N-oxide reductase (cytochrome c) [EC:1.7.2.3]
      K07812 torZ; trimethylamine-N-oxide reductase (cytochrome c) [EC:1.7.2.3]
    1.7.2.4 nitrous-oxide reductase
      K00376 nosZ; nitrous-oxide reductase [EC:1.7.2.4]
    1.7.2.5 nitric oxide reductase (cytochrome c)
      K04561 norB; nitric oxide reductase subunit B [EC:1.7.2.5]
    1.7.2.6 hydroxylamine dehydrogenase
      K10535 hao; hydroxylamine dehydrogenase [EC:1.7.2.6]
    1.7.2.7 hydrazine synthase
      K20932 K20932; hydrazine synthase subunit [EC:1.7.2.7]
      K20933 K20933; hydrazine synthase subunit [EC:1.7.2.7]
      K20934 K20934; hydrazine synthase subunit [EC:1.7.2.7]
    1.7.2.8 hydrazine dehydrogenase
      K20935 hdh; hydrazine dehydrogenase [EC:1.7.2.8]
    1.7.2.9 hydroxylamine oxidase
      K00378 hox; hydroxylamine oxidase [EC:1.7.2.9]
  1.7.3 With oxygen as acceptor
    1.7.3.1 nitroalkane oxidase
      K19823 NAO; nitroalkane oxidase [EC:1.7.3.1]
    1.7.3.2 acetylindoxyl oxidase
    1.7.3.3 factor-independent urate hydroxylase
      K00365 uaZ; urate oxidase [EC:1.7.3.3]
      K16838 pucL; urate oxidase / 2-oxo-4-hydroxy-4-carboxy-5-ureidoimidazoline decarboxylase [EC:1.7.3.3 4.1.1.97]
    1.7.3.5 3-aci-nitropropanoate oxidase
    1.7.3.6 hydroxylamine oxidase (cytochrome)
  1.7.5 With a quinone or similar compound as acceptor
    1.7.5.1 nitrate reductase (quinone)
      K00370 narG, narZ, nxrA; nitrate reductase / nitrite oxidoreductase, alpha subunit [EC:1.7.5.1 1.7.99.-]
      K00371 narH, narY, nxrB; nitrate reductase / nitrite oxidoreductase, beta subunit [EC:1.7.5.1 1.7.99.-]
      K00374 narI, narV; nitrate reductase gamma subunit [EC:1.7.5.1 1.7.99.-]
    1.7.5.2 nitric oxide reductase (menaquinol)
  1.7.6 With a nitrogenous group as acceptor
    1.7.6.1 nitrite dismutase
      K22962 NP7; nitrite dismutase [EC:1.7.6.1]
  1.7.7 With an iron-sulfur protein as acceptor
    1.7.7.1 ferredoxin---nitrite reductase
      K00366 nirA; ferredoxin-nitrite reductase [EC:1.7.7.1]
    1.7.7.2 ferredoxin---nitrate reductase
      K00367 narB; ferredoxin-nitrate reductase [EC:1.7.7.2]
  1.7.99 With unknown physiological acceptors
    1.7.99.1 hydroxylamine reductase
      K05601 hcp; hydroxylamine reductase [EC:1.7.99.1]
      K15864 nirS; nitrite reductase (NO-forming) / hydroxylamine reductase [EC:1.7.2.1 1.7.99.1]
1.8 Acting on a sulfur group of donors
  1.8.1 With NAD+ or NADP+ as acceptor
    1.8.1.2 assimilatory sulfite reductase (NADPH)
      K00380 cysJ; sulfite reductase (NADPH) flavoprotein alpha-component [EC:1.8.1.2]
      K00381 cysI; sulfite reductase (NADPH) hemoprotein beta-component [EC:1.8.1.2]
    1.8.1.4 dihydrolipoyl dehydrogenase
      K00382 DLD, lpd, pdhD; dihydrolipoyl dehydrogenase [EC:1.8.1.4]
    1.8.1.5 2-oxopropyl-CoM reductase (carboxylating)
      K22364 xecC; 2-oxopropyl-CoM reductase (carboxylating) [EC:1.8.1.5]
    1.8.1.6 cystine reductase
    1.8.1.7 glutathione-disulfide reductase
      K00383 GSR, gor; glutathione reductase (NADPH) [EC:1.8.1.7]
    1.8.1.8 protein-disulfide reductase
      K03672 trxC; thioredoxin 2 [EC:1.8.1.8]
      K17609 NXN; nucleoredoxin [EC:1.8.1.8]
    1.8.1.9 thioredoxin-disulfide reductase (NADPH)
      K00384 trxB, TRR; thioredoxin reductase (NADPH) [EC:1.8.1.9]
      K22182 TXNRD; thioredoxin reductase (NADPH) [EC:1.8.1.9]
    1.8.1.10 CoA-glutathione reductase
    1.8.1.11 asparagusate reductase
